Pathway: heme O biosynthesis
Organism: Afipia carboxidovorans (strain ATCC 49405 / DSM 1227 / KCTC 32145 / OM5) (Oligotropha carboxidovorans)

Class: Porphyrin-containing compound metabolism

Sub-pathway: heme O from protoheme
Step 1 of 1: Protoheme IX farnesyltransferase, gene ctaB (OCAR_4687), UniProt B6JDB7, EC 2.5.1.141
  heme b + (2E,6E)-farnesyl diphosphate + H2O = Fe(II)-heme o + diphosphate [RHEA:28070]
  Location: Cell inner membrane; Multi-pass membrane protein
  Function: Converts heme B (protoheme IX) to heme O by substitution of the vinyl group on carbon 2 of heme B porphyrin ring with a hydroxyethyl farnesyl side group.
  Evidence for the pathway: by sequence model
